# Deacylation: reactions of human microbiome metabolites

Source: MiMeDB, the Microbial Metabolites Database

## Reactions (main precursor => main product)
CL(15:0/15:1(11Z)/18:1(9Z)/20:1(13Z)) => 2-MLCL(15:0/0:0/18:1(9Z)/20:1(13Z)); enzyme: Cardiolipin-specific deacylase 1, mitochondrial; found in 2 microbes, among them Saccharomyces cerevisiae, Schizosaccharomyces pombe; source RHEA
CL(15:0/15:1(11Z)/18:1(9Z)/22:0) => 2-MLCL(15:0/0:0/18:1(9Z)/22:0); enzyme: Cardiolipin-specific deacylase 1, mitochondrial; found in 2 microbes, among them Saccharomyces cerevisiae, Schizosaccharomyces pombe; source RHEA
CL(15:0/15:1(11Z)/18:1(9Z)/22:1(11Z)) => 2-MLCL(15:0/0:0/18:1(9Z)/22:1(11Z)); enzyme: Cardiolipin-specific deacylase 1, mitochondrial; found in 2 microbes, among them Saccharomyces cerevisiae, Schizosaccharomyces pombe; source RHEA
CL(15:0/15:1(11Z)/18:1(9Z)/22:1(9Z)) => 2-MLCL(15:0/0:0/18:1(9Z)/22:1(9Z)); enzyme: Cardiolipin-specific deacylase 1, mitochondrial; found in 2 microbes, among them Saccharomyces cerevisiae, Schizosaccharomyces pombe; source RHEA
CL(15:0/15:1(11Z)/18:1(9Z)/24:0) => 2-MLCL(15:0/0:0/18:1(9Z)/24:0); enzyme: Cardiolipin-specific deacylase 1, mitochondrial; found in 2 microbes, among them Saccharomyces cerevisiae, Schizosaccharomyces pombe; source RHEA
CL(15:0/15:1(11Z)/18:1(9Z)/24:1(11Z)) => 2-MLCL(15:0/0:0/18:1(9Z)/24:1(11Z)); enzyme: Cardiolipin-specific deacylase 1, mitochondrial; found in 2 microbes, among them Saccharomyces cerevisiae, Schizosaccharomyces pombe; source RHEA
CL(15:0/15:1(11Z)/18:1(9Z)/24:1(9Z)) => 2-MLCL(15:0/0:0/18:1(9Z)/24:1(9Z)); enzyme: Cardiolipin-specific deacylase 1, mitochondrial; found in 2 microbes, among them Saccharomyces cerevisiae, Schizosaccharomyces pombe; source RHEA
CL(15:0/15:1(11Z)/20:0/20:0) => 2-MLCL(20:0/20:0/15:0/0:0); enzyme: Cardiolipin-specific deacylase 1, mitochondrial; found in 2 microbes, among them Saccharomyces cerevisiae, Schizosaccharomyces pombe; source RHEA
CL(15:0/15:1(11Z)/20:0/20:1(11Z)) => 2-MLCL(15:0/0:0/20:0/20:1(11Z)); enzyme: Cardiolipin-specific deacylase 1, mitochondrial; found in 2 microbes, among them Saccharomyces cerevisiae, Schizosaccharomyces pombe; source RHEA
CL(15:0/15:1(11Z)/20:0/20:1(13Z)) => 2-MLCL(15:0/0:0/20:0/20:1(13Z)); enzyme: Cardiolipin-specific deacylase 1, mitochondrial; found in 2 microbes, among them Saccharomyces cerevisiae, Schizosaccharomyces pombe; source RHEA
CL(15:0/15:1(11Z)/20:0/22:0) => 2-MLCL(15:0/0:0/20:0/22:0); enzyme: Cardiolipin-specific deacylase 1, mitochondrial; found in 2 microbes, among them Saccharomyces cerevisiae, Schizosaccharomyces pombe; source RHEA
CL(15:0/15:1(11Z)/20:0/22:1(11Z)) => 2-MLCL(15:0/0:0/20:0/22:1(11Z)); enzyme: Cardiolipin-specific deacylase 1, mitochondrial; found in 2 microbes, among them Saccharomyces cerevisiae, Schizosaccharomyces pombe; source RHEA
CL(15:0/15:1(11Z)/20:0/22:1(9Z)) => 2-MLCL(15:0/0:0/20:0/22:1(9Z)); enzyme: Cardiolipin-specific deacylase 1, mitochondrial; found in 2 microbes, among them Saccharomyces cerevisiae, Schizosaccharomyces pombe; source RHEA
CL(15:0/15:1(11Z)/20:1(11Z)/20:1(11Z)) => 2-MLCL(20:1(11Z)/20:1(11Z)/15:0/0:0); enzyme: Cardiolipin-specific deacylase 1, mitochondrial; found in 2 microbes, among them Saccharomyces cerevisiae, Schizosaccharomyces pombe; source RHEA
CL(15:0/15:1(11Z)/20:1(11Z)/20:1(13Z)) => 2-MLCL(20:1(11Z)/20:1(13Z)/15:0/0:0); enzyme: Cardiolipin-specific deacylase 1, mitochondrial; found in 2 microbes, among them Saccharomyces cerevisiae, Schizosaccharomyces pombe; source RHEA
CL(15:0/15:1(11Z)/20:1(11Z)/22:0) => 2-MLCL(15:0/0:0/20:1(11Z)/22:0); enzyme: Cardiolipin-specific deacylase 1, mitochondrial; found in 2 microbes, among them Saccharomyces cerevisiae, Schizosaccharomyces pombe; source RHEA
CL(15:0/15:1(11Z)/20:1(11Z)/22:1(11Z)) => 2-MLCL(15:0/0:0/20:1(11Z)/22:1(11Z)); enzyme: Cardiolipin-specific deacylase 1, mitochondrial; found in 2 microbes, among them Saccharomyces cerevisiae, Schizosaccharomyces pombe; source RHEA
CL(15:0/15:1(11Z)/20:1(11Z)/22:1(9Z)) => 2-MLCL(15:0/0:0/20:1(11Z)/22:1(9Z)); enzyme: Cardiolipin-specific deacylase 1, mitochondrial; found in 2 microbes, among them Saccharomyces cerevisiae, Schizosaccharomyces pombe; source RHEA
CL(15:0/15:1(11Z)/20:1(13Z)/20:1(11Z)) => 2-MLCL(20:1(13Z)/20:1(11Z)/15:0/0:0); enzyme: Cardiolipin-specific deacylase 1, mitochondrial; found in 2 microbes, among them Saccharomyces cerevisiae, Schizosaccharomyces pombe; source RHEA
CL(15:0/15:1(11Z)/20:1(13Z)/20:1(13Z)) => 2-MLCL(20:1(13Z)/20:1(13Z)/15:0/0:0); enzyme: Cardiolipin-specific deacylase 1, mitochondrial; found in 2 microbes, among them Saccharomyces cerevisiae, Schizosaccharomyces pombe; source RHEA
CL(15:0/15:1(11Z)/20:1(13Z)/22:0) => 2-MLCL(15:0/0:0/20:1(13Z)/22:0); enzyme: Cardiolipin-specific deacylase 1, mitochondrial; found in 2 microbes, among them Saccharomyces cerevisiae, Schizosaccharomyces pombe; source RHEA
CL(15:0/15:1(11Z)/20:1(13Z)/22:1(11Z)) => 2-MLCL(15:0/0:0/20:1(13Z)/22:1(11Z)); enzyme: Cardiolipin-specific deacylase 1, mitochondrial; found in 2 microbes, among them Saccharomyces cerevisiae, Schizosaccharomyces pombe; source RHEA
CL(15:0/15:1(11Z)/20:1(13Z)/22:1(9Z)) => 2-MLCL(15:0/0:0/20:1(13Z)/22:1(9Z)); enzyme: Cardiolipin-specific deacylase 1, mitochondrial; found in 2 microbes, among them Saccharomyces cerevisiae, Schizosaccharomyces pombe; source RHEA
CL(15:0/15:1(9Z)/15:0/15:1(11Z)) => 2-MLCL(15:0/15:1(11Z)/15:0/0:0); enzyme: Cardiolipin-specific deacylase 1, mitochondrial; found in 2 microbes, among them Saccharomyces cerevisiae, Schizosaccharomyces pombe; source RHEA
CL(15:0/15:1(9Z)/15:0/15:1(9Z)) => 2-MLCL(15:0/0:0/15:0/15:1(9Z)); enzyme: Cardiolipin-specific deacylase 1, mitochondrial; found in 2 microbes, among them Saccharomyces cerevisiae, Schizosaccharomyces pombe; source RHEA
CL(15:0/15:1(9Z)/15:1(11Z)/15:1(11Z)) => 2-MLCL(15:0/0:0/15:1(11Z)/15:1(11Z)); enzyme: Cardiolipin-specific deacylase 1, mitochondrial; found in 2 microbes, among them Saccharomyces cerevisiae, Schizosaccharomyces pombe; source RHEA
CL(15:0/15:1(9Z)/15:1(11Z)/15:1(9Z)) => 2-MLCL(15:0/0:0/15:1(11Z)/15:1(9Z)); enzyme: Cardiolipin-specific deacylase 1, mitochondrial; found in 2 microbes, among them Saccharomyces cerevisiae, Schizosaccharomyces pombe; source RHEA
CL(15:0/15:1(9Z)/15:1(11Z)/23:1(11Z)) => 2-MLCL(15:0/0:0/15:1(11Z)/23:1(11Z)); enzyme: Cardiolipin-specific deacylase 1, mitochondrial; found in 2 microbes, among them Saccharomyces cerevisiae, Schizosaccharomyces pombe; source RHEA
CL(15:0/15:1(9Z)/15:1(11Z)/23:1(9Z)) => 2-MLCL(15:0/0:0/15:1(11Z)/23:1(9Z)); enzyme: Cardiolipin-specific deacylase 1, mitochondrial; found in 2 microbes, among them Saccharomyces cerevisiae, Schizosaccharomyces pombe; source RHEA
CL(15:0/15:1(9Z)/15:1(11Z)/25:0) => 2-MLCL(15:0/0:0/15:1(11Z)/25:0); enzyme: Cardiolipin-specific deacylase 1, mitochondrial; found in 2 microbes, among them Saccharomyces cerevisiae, Schizosaccharomyces pombe; source RHEA
CL(15:0/15:1(9Z)/15:1(11Z)/25:1(11Z)) => 2-MLCL(15:0/0:0/15:1(11Z)/25:1(11Z)); enzyme: Cardiolipin-specific deacylase 1, mitochondrial; found in 2 microbes, among them Saccharomyces cerevisiae, Schizosaccharomyces pombe; source RHEA
CL(15:0/15:1(9Z)/15:1(11Z)/25:1(9Z)) => 2-MLCL(15:0/0:0/15:1(11Z)/25:1(9Z)); enzyme: Cardiolipin-specific deacylase 1, mitochondrial; found in 2 microbes, among them Saccharomyces cerevisiae, Schizosaccharomyces pombe; source RHEA
CL(15:0/15:1(9Z)/15:1(11Z)/27:0) => 2-MLCL(15:0/0:0/15:1(11Z)/27:0); enzyme: Cardiolipin-specific deacylase 1, mitochondrial; found in 2 microbes, among them Saccharomyces cerevisiae, Schizosaccharomyces pombe; source RHEA
CL(15:0/15:1(9Z)/15:1(11Z)/27:1(11Z)) => 2-MLCL(15:0/0:0/15:1(11Z)/27:1(11Z)); enzyme: Cardiolipin-specific deacylase 1, mitochondrial; found in 2 microbes, among them Saccharomyces cerevisiae, Schizosaccharomyces pombe; source RHEA
CL(15:0/15:1(9Z)/15:1(11Z)/27:1(9Z)) => 2-MLCL(15:0/0:0/15:1(11Z)/27:1(9Z)); enzyme: Cardiolipin-specific deacylase 1, mitochondrial; found in 2 microbes, among them Saccharomyces cerevisiae, Schizosaccharomyces pombe; source RHEA
CL(15:0/15:1(9Z)/15:1(9Z)/15:1(11Z)) => 2-MLCL(15:0/0:0/15:1(9Z)/15:1(11Z)); enzyme: Cardiolipin-specific deacylase 1, mitochondrial; found in 2 microbes, among them Saccharomyces cerevisiae, Schizosaccharomyces pombe; source RHEA
CL(15:0/15:1(9Z)/15:1(9Z)/15:1(9Z)) => 2-MLCL(15:0/0:0/15:1(9Z)/15:1(9Z)); enzyme: Cardiolipin-specific deacylase 1, mitochondrial; found in 2 microbes, among them Saccharomyces cerevisiae, Schizosaccharomyces pombe; source RHEA
CL(15:0/15:1(9Z)/15:1(9Z)/23:1(11Z)) => 2-MLCL(15:0/0:0/15:1(9Z)/23:1(11Z)); enzyme: Cardiolipin-specific deacylase 1, mitochondrial; found in 2 microbes, among them Saccharomyces cerevisiae, Schizosaccharomyces pombe; source RHEA
CL(15:0/15:1(9Z)/15:1(9Z)/23:1(9Z)) => 2-MLCL(15:0/0:0/15:1(9Z)/23:1(9Z)); enzyme: Cardiolipin-specific deacylase 1, mitochondrial; found in 2 microbes, among them Saccharomyces cerevisiae, Schizosaccharomyces pombe; source RHEA
CL(15:0/15:1(9Z)/15:1(9Z)/25:0) => 2-MLCL(15:0/0:0/15:1(9Z)/25:0); enzyme: Cardiolipin-specific deacylase 1, mitochondrial; found in 2 microbes, among them Saccharomyces cerevisiae, Schizosaccharomyces pombe; source RHEA
CL(15:0/15:1(9Z)/15:1(9Z)/25:1(11Z)) => 2-MLCL(15:0/0:0/15:1(9Z)/25:1(11Z)); enzyme: Cardiolipin-specific deacylase 1, mitochondrial; found in 2 microbes, among them Saccharomyces cerevisiae, Schizosaccharomyces pombe; source RHEA
CL(15:0/15:1(9Z)/15:1(9Z)/25:1(9Z)) => 2-MLCL(15:0/0:0/15:1(9Z)/25:1(9Z)); enzyme: Cardiolipin-specific deacylase 1, mitochondrial; found in 2 microbes, among them Saccharomyces cerevisiae, Schizosaccharomyces pombe; source RHEA
CL(15:0/15:1(9Z)/15:1(9Z)/27:0) => 2-MLCL(15:0/0:0/15:1(9Z)/27:0); enzyme: Cardiolipin-specific deacylase 1, mitochondrial; found in 2 microbes, among them Saccharomyces cerevisiae, Schizosaccharomyces pombe; source RHEA
CL(15:0/15:1(9Z)/15:1(9Z)/27:1(11Z)) => 2-MLCL(15:0/0:0/15:1(9Z)/27:1(11Z)); enzyme: Cardiolipin-specific deacylase 1, mitochondrial; found in 2 microbes, among them Saccharomyces cerevisiae, Schizosaccharomyces pombe; source RHEA
CL(15:0/15:1(9Z)/15:1(9Z)/27:1(9Z)) => 2-MLCL(15:0/0:0/15:1(9Z)/27:1(9Z)); enzyme: Cardiolipin-specific deacylase 1, mitochondrial; found in 2 microbes, among them Saccharomyces cerevisiae, Schizosaccharomyces pombe; source RHEA
CL(15:0/15:1(9Z)/16:0/16:0) => 2-MLCL(16:0/16:0/15:0/0:0); enzyme: Cardiolipin-specific deacylase 1, mitochondrial; found in 2 microbes, among them Saccharomyces cerevisiae, Schizosaccharomyces pombe; source RHEA
CL(15:0/15:1(9Z)/16:0/16:1(11Z)) => 2-MLCL(15:0/0:0/16:0/16:1(11Z)); enzyme: Cardiolipin-specific deacylase 1, mitochondrial; found in 2 microbes, among them Saccharomyces cerevisiae, Schizosaccharomyces pombe; source RHEA
CL(15:0/15:1(9Z)/16:0/16:1(9Z)) => 2-MLCL(15:0/0:0/16:0/16:1(9Z)); enzyme: Cardiolipin-specific deacylase 1, mitochondrial; found in 2 microbes, among them Saccharomyces cerevisiae, Schizosaccharomyces pombe; source RHEA
CL(15:0/15:1(9Z)/16:0/18:0) => 2-MLCL(15:0/0:0/16:0/18:0); enzyme: Cardiolipin-specific deacylase 1, mitochondrial; found in 2 microbes, among them Saccharomyces cerevisiae, Schizosaccharomyces pombe; source RHEA
CL(15:0/15:1(9Z)/16:1(11Z)/24:0) => 2-MLCL(15:0/0:0/16:1(11Z)/24:0); enzyme: Cardiolipin-specific deacylase 1, mitochondrial; found in 2 microbes, among them Saccharomyces cerevisiae, Schizosaccharomyces pombe; source RHEA
CL(15:0/15:1(9Z)/16:1(11Z)/24:1(11Z)) => 2-MLCL(15:0/0:0/16:1(11Z)/24:1(11Z)); enzyme: Cardiolipin-specific deacylase 1, mitochondrial; found in 2 microbes, among them Saccharomyces cerevisiae, Schizosaccharomyces pombe; source RHEA
CL(15:0/15:1(9Z)/16:1(11Z)/24:1(9Z)) => 2-MLCL(15:0/0:0/16:1(11Z)/24:1(9Z)); enzyme: Cardiolipin-specific deacylase 1, mitochondrial; found in 2 microbes, among them Saccharomyces cerevisiae, Schizosaccharomyces pombe; source RHEA
CL(15:0/15:1(9Z)/16:1(11Z)/26:0) => 2-MLCL(15:0/0:0/16:1(11Z)/26:0); enzyme: Cardiolipin-specific deacylase 1, mitochondrial; found in 2 microbes, among them Saccharomyces cerevisiae, Schizosaccharomyces pombe; source RHEA
CL(15:0/15:1(9Z)/16:1(11Z)/26:1(11Z)) => 2-MLCL(15:0/0:0/16:1(11Z)/26:1(11Z)); enzyme: Cardiolipin-specific deacylase 1, mitochondrial; found in 2 microbes, among them Saccharomyces cerevisiae, Schizosaccharomyces pombe; source RHEA
CL(15:0/15:1(9Z)/16:1(9Z)/16:1(11Z)) => 2-MLCL(16:1(9Z)/16:1(11Z)/15:0/0:0); enzyme: Cardiolipin-specific deacylase 1, mitochondrial; found in 2 microbes, among them Saccharomyces cerevisiae, Schizosaccharomyces pombe; source RHEA
CL(15:0/15:1(9Z)/16:1(9Z)/16:1(9Z)) => 2-MLCL(16:1(9Z)/16:1(9Z)/15:0/0:0); enzyme: Cardiolipin-specific deacylase 1, mitochondrial; found in 2 microbes, among them Saccharomyces cerevisiae, Schizosaccharomyces pombe; source RHEA
CL(15:0/15:1(9Z)/16:1(9Z)/18:0) => 2-MLCL(15:0/0:0/16:1(9Z)/18:0); enzyme: Cardiolipin-specific deacylase 1, mitochondrial; found in 2 microbes, among them Saccharomyces cerevisiae, Schizosaccharomyces pombe; source RHEA
CL(15:0/15:1(9Z)/16:1(9Z)/18:1(11Z)) => 2-MLCL(15:0/0:0/16:1(9Z)/18:1(11Z)); enzyme: Cardiolipin-specific deacylase 1, mitochondrial; found in 2 microbes, among them Saccharomyces cerevisiae, Schizosaccharomyces pombe; source RHEA
CL(15:0/15:1(9Z)/16:1(9Z)/18:1(9Z)) => 2-MLCL(15:0/0:0/16:1(9Z)/18:1(9Z)); enzyme: Cardiolipin-specific deacylase 1, mitochondrial; found in 2 microbes, among them Saccharomyces cerevisiae, Schizosaccharomyces pombe; source RHEA
CL(15:0/15:1(9Z)/16:1(9Z)/20:0) => 2-MLCL(15:0/0:0/16:1(9Z)/20:0); enzyme: Cardiolipin-specific deacylase 1, mitochondrial; found in 2 microbes, among them Saccharomyces cerevisiae, Schizosaccharomyces pombe; source RHEA
CL(15:0/15:1(9Z)/16:1(9Z)/20:1(11Z)) => 2-MLCL(15:0/0:0/16:1(9Z)/20:1(11Z)); enzyme: Cardiolipin-specific deacylase 1, mitochondrial; found in 2 microbes, among them Saccharomyces cerevisiae, Schizosaccharomyces pombe; source RHEA
CL(15:0/15:1(9Z)/16:1(9Z)/20:1(13Z)) => 2-MLCL(15:0/0:0/16:1(9Z)/20:1(13Z)); enzyme: Cardiolipin-specific deacylase 1, mitochondrial; found in 2 microbes, among them Saccharomyces cerevisiae, Schizosaccharomyces pombe; source RHEA
CL(15:0/15:1(9Z)/16:1(9Z)/22:0) => 2-MLCL(15:0/0:0/16:1(9Z)/22:0); enzyme: Cardiolipin-specific deacylase 1, mitochondrial; found in 2 microbes, among them Saccharomyces cerevisiae, Schizosaccharomyces pombe; source RHEA
CL(15:0/15:1(9Z)/16:1(9Z)/22:1(11Z)) => 2-MLCL(15:0/0:0/16:1(9Z)/22:1(11Z)); enzyme: Cardiolipin-specific deacylase 1, mitochondrial; found in 2 microbes, among them Saccharomyces cerevisiae, Schizosaccharomyces pombe; source RHEA
CL(15:0/15:1(9Z)/16:1(9Z)/22:1(9Z)) => 2-MLCL(15:0/0:0/16:1(9Z)/22:1(9Z)); enzyme: Cardiolipin-specific deacylase 1, mitochondrial; found in 2 microbes, among them Saccharomyces cerevisiae, Schizosaccharomyces pombe; source RHEA
CL(15:0/15:1(9Z)/16:1(9Z)/24:0) => 2-MLCL(15:0/0:0/16:1(9Z)/24:0); enzyme: Cardiolipin-specific deacylase 1, mitochondrial; found in 2 microbes, among them Saccharomyces cerevisiae, Schizosaccharomyces pombe; source RHEA
CL(15:0/15:1(9Z)/16:1(9Z)/24:1(11Z)) => 2-MLCL(15:0/0:0/16:1(9Z)/24:1(11Z)); enzyme: Cardiolipin-specific deacylase 1, mitochondrial; found in 2 microbes, among them Saccharomyces cerevisiae, Schizosaccharomyces pombe; source RHEA
CL(15:0/15:1(9Z)/16:1(9Z)/24:1(9Z)) => 2-MLCL(15:0/0:0/16:1(9Z)/24:1(9Z)); enzyme: Cardiolipin-specific deacylase 1, mitochondrial; found in 2 microbes, among them Saccharomyces cerevisiae, Schizosaccharomyces pombe; source RHEA
CL(15:0/15:1(9Z)/16:1(9Z)/26:0) => 2-MLCL(15:0/0:0/16:1(9Z)/26:0); enzyme: Cardiolipin-specific deacylase 1, mitochondrial; found in 2 microbes, among them Saccharomyces cerevisiae, Schizosaccharomyces pombe; source RHEA
CL(15:0/15:1(9Z)/16:1(9Z)/26:1(11Z)) => 2-MLCL(15:0/0:0/16:1(9Z)/26:1(11Z)); enzyme: Cardiolipin-specific deacylase 1, mitochondrial; found in 2 microbes, among them Saccharomyces cerevisiae, Schizosaccharomyces pombe; source RHEA
CL(15:0/15:1(9Z)/18:0/18:0) => 2-MLCL(18:0/18:0/15:0/0:0); enzyme: Cardiolipin-specific deacylase 1, mitochondrial; found in 2 microbes, among them Saccharomyces cerevisiae, Schizosaccharomyces pombe; source RHEA
CL(15:0/15:1(9Z)/18:0/18:1(11Z)) => 2-MLCL(15:0/0:0/18:0/18:1(11Z)); enzyme: Cardiolipin-specific deacylase 1, mitochondrial; found in 2 microbes, among them Saccharomyces cerevisiae, Schizosaccharomyces pombe; source RHEA
CL(15:0/15:1(9Z)/18:0/18:1(9Z)) => 2-MLCL(15:0/0:0/18:0/18:1(9Z)); enzyme: Cardiolipin-specific deacylase 1, mitochondrial; found in 2 microbes, among them Saccharomyces cerevisiae, Schizosaccharomyces pombe; source RHEA
CL(15:0/15:1(9Z)/18:0/20:0) => 2-MLCL(15:0/0:0/18:0/20:0); enzyme: Cardiolipin-specific deacylase 1, mitochondrial; found in 2 microbes, among them Saccharomyces cerevisiae, Schizosaccharomyces pombe; source RHEA
CL(15:0/15:1(9Z)/18:0/20:1(11Z)) => 2-MLCL(15:0/0:0/18:0/20:1(11Z)); enzyme: Cardiolipin-specific deacylase 1, mitochondrial; found in 2 microbes, among them Saccharomyces cerevisiae, Schizosaccharomyces pombe; source RHEA
CL(15:0/15:1(9Z)/18:0/20:1(13Z)) => 2-MLCL(15:0/0:0/18:0/20:1(13Z)); enzyme: Cardiolipin-specific deacylase 1, mitochondrial; found in 2 microbes, among them Saccharomyces cerevisiae, Schizosaccharomyces pombe; source RHEA
CL(15:0/15:1(9Z)/18:0/22:0) => 2-MLCL(15:0/0:0/18:0/22:0); enzyme: Cardiolipin-specific deacylase 1, mitochondrial; found in 2 microbes, among them Saccharomyces cerevisiae, Schizosaccharomyces pombe; source RHEA
CL(15:0/15:1(9Z)/18:0/22:1(11Z)) => 2-MLCL(15:0/0:0/18:0/22:1(11Z)); enzyme: Cardiolipin-specific deacylase 1, mitochondrial; found in 2 microbes, among them Saccharomyces cerevisiae, Schizosaccharomyces pombe; source RHEA
CL(15:0/15:1(9Z)/18:0/22:1(9Z)) => 2-MLCL(15:0/0:0/18:0/22:1(9Z)); enzyme: Cardiolipin-specific deacylase 1, mitochondrial; found in 2 microbes, among them Saccharomyces cerevisiae, Schizosaccharomyces pombe; source RHEA
CL(15:0/15:1(9Z)/18:0/24:0) => 2-MLCL(15:0/0:0/18:0/24:0); enzyme: Cardiolipin-specific deacylase 1, mitochondrial; found in 2 microbes, among them Saccharomyces cerevisiae, Schizosaccharomyces pombe; source RHEA